Relations of Homo sapiens TLE1 in Comparative Toxicogenomics Database, through Pathway Commons
Pathway Commons computed the links between genes from records about chemicals. Many just mean that two genes share a chemical or a treatment in the cited papers.

TLE1 has its expression controlled by FGF2 [PMID 37664457]; INS [PMID 28628672].
TLE1 is affected by (-)-epigallocatechin 3-gallate [PMID 22079256]; 17beta-estradiol [PMID 22574217, 25210133, 31614463]; 2,3,7,8-tetrachlorodibenzodioxine [PMID 20106945, 21570461, 21632981, 22298810, 22574217]; 3-isobutyl-1-methyl-7H-xanthine [PMID 28628672]; 4,4'-sulfonyldiphenol [PMID 28628672]; CGP 52608 [PMID 28238834]; Enterolactone [PMID 19167446]; FR900359 [PMID 37730182]; N,N,N',N'-tetrakis(2-pyridylmethyl)ethylenediamine [PMID 12756304]; acrylamide [PMID 28959563, 32763439]; aflatoxin B1 [PMID 19770486, 27153756, 30157460]; all-trans-retinoic acid [PMID 23724009]; aristolochic acid A [PMID 33212167]; atrazine [PMID 22378314]; bisphenol A [PMID 31601247]; bisphenol F [PMID 28628672]; cisplatin [PMID 27392435]; cobalt dichloride [PMID 19376846]; coumestrol [PMID 19167446]; cyclosporin A [PMID 25562108, 27989131]; dexamethasone [PMID 28628672]; doxorubicin [PMID 29803840, 30031762]; geraniol [PMID 27683099]; indometacin [PMID 28628672]; ivermectin [PMID 32959892].
TLE1 is affected by leflunomide [PMID 28988120]; methylmercury chloride [PMID 28001369]; naphthoquinone [PMID 23811387]; nickel atom [PMID 24768652, 25583101]; paracetamol [PMID 21420995, 22230336, 33387578]; potassium chromate [PMID 22079256]; raloxifene hydrochloride [PMID 14699072]; sunitinib [PMID 31533062]; temozolomide [PMID 31758290]; trichostatin A [PMID 27188386]; valproic acid [PMID 23179753, 27188386, 28001369, 29154799]; vorinostat [PMID 27188386].
TLE1 is in a complex with RORA.